Pathway figure: Comprehensive review on Fanconi anemia: insights into DNA interstrand cross-links, repair pathways, and associated tumors
Paper: Comprehensive review on Fanconi anemia: insights into DNA interstrand cross-links, repair pathways, and associated tumors. Chenyan Fang, et al. Orphanet J Rare Dis. 2025;20(NA). PMC12312369, F3
Possible Homo sapiens genes, matched automatically to the figure's text: ATR, TRAIP, PRIMPOL, FANCM, DNA2, EXO1, ERCC1, FAN1, RAD51
Possible Mus musculus genes, matched automatically to the figure's text: Atr, Traip, Primpol, Fancm, fa, Dna2, Exo1, Ercc1, Fan1, Rad51

Caption: FA/BRCA pathway: A Forks convergence model, ① Two DNA fokes convergence; ② TRAIP (E3 ubiquitin ligase)-mediated ubiquitination of the CMG helicase; ③ P97 ATPase—mediated removal of ubiquitinated CMG helicase from the ICLs site, then forms the X-shaped structures; ④ Anchor complex (FANCM-FAAP24-MHF1/2) detects the ICLs and binds to replication fork; ⑤ RPA recruitment on the DNA lesions, activates ATR-CHK1 (leading to fork slowing, fork reversal and the phosphorylation of FANCM/A/E/I/D2, MRN complex), which promotes the assembly of FA core complex and ID2 complex on chromatin; ⑥ Ubiquitination of ID2 complex and release from the FA core complex onto the DNA adjacent to the ICLs (the de-ubiquitination of ID2 complex mediated by USP1-UAF1 complex is essential for repair); ⑦ Ubiquitinated ID2 complex recruits scaffold proteins for various DNA endonucleases (FANCP/SLX4-XPF/FANCQ-ERCC1 complex), recruitment and ubiquitination of new ID2 complexs; ⑧ Recruitment of SNM1A, which cooperates with XPF perform the 3'flap incision and 5'flap incision on both sides of the ICLs site; ⑨ ICLs unhooking, leads to DNA substrates suitable for HR and TLS; ⑩ Fork reversal restoration prior to TLS (the enzymes involved are unclear); ⑪ REV1-Pol ζ (REV3) -Pol η complex-mediated TLS on the leading strand, which produces the intact DNA duplex to provide a template for HR of the lagging strand; ⑫ DSBs repaired by HR, i MRN-CtIP complex-mediated DSB 5’ end resection, results in 3’ ssDNA; ii EXO1/DNA2-mediates extending of 3’ ssDNA; iii FANCS/BRCA1- FANCN/PALB2- FANCD1/BRCA2 complex-mediated recruitment of FANCR/RAD51 to ssDNA, produce the RAD51 nuclear fibril, promotes the strand invasion; iv Strand invasion forms a DHJ; v BTR complex-mediated DHJ resolution; ⑬ Removement of the monoadducts through NER and then DNA gap filling through TLS. B Single fork traverse model, ① Replication fork encounters ICLs triggers replisome remodeling, promotes ATR activation, then the phosphorylated FANCM/MHF and MRN complex leads to the release of GINS from the CMG complex, opens the CMG ring; ② CM complex bypasses the ICLs and continues unwinding DNA, following PRIMPOL-mediated DNA replication outside of ICLs, finally forms the X-shaped structures. FA, Fanconi anemia; CMG, CDC45-MCM2-7-Gins; ICLs, interstrand crosslinks; RPA, replication protein A; ATR, ataxia telangiectasia mutated and Rad3-related; CHK1, checkpoint kinase 1; TLS, translesion synthesis; HR homologous recombination; DSB double-strand break; MRN, MRE11-RAD50-NBS1; EXO1, exonuclease 1; DNA2, DNA synthesis defective 2; DHJ, double Holliday junction; BTR, BLM-TOPO3α-RMI1-RMI2
